Polyunsaturated Fatty Acid Biosynthesis (MetaCyc pathway class)

ModelSEED biochemistry holds 121 reactions in this class.

Broader classes: Unsaturated Fatty Acid Biosynthesis; Fatty Acid Biosynthesis; Fatty Acid and Lipid Biosynthesis

Narrower classes: Arachidonate Biosynthesis; Conjugated Fatty Acid Biosynthesis; Docosahexaenoate Biosynthesis; Icosapentaenoate Biosynthesis

Pathways whose reactions all fall in this class (33):
- α-eleostearate biosynthesis (2 reactions)
- γ-linolenate biosynthesis II (animals) (3 reactions)
- γ-linolenate biosynthesis III (cyanobacteria) (1 reactions)
- (4Z,7Z,10Z,13Z,16Z)-docosa-4,7,10,13,16-pentaenoate biosynthesis II (4-desaturase) (5 reactions)
- (4Z,7Z,10Z,13Z,16Z)-docosapentaenoate biosynthesis (6-desaturase) (13 reactions)
- (7Z,10Z,13Z)-hexadecatrienoate biosynthesis (3 reactions)
- arachidonate biosynthesis I (6-desaturase, lower eukaryotes) (14 reactions)
- arachidonate biosynthesis II (bacteria) (1 reactions)
- arachidonate biosynthesis III (6-desaturase, mammals) (12 reactions)
- arachidonate biosynthesis IV (8-detaturase, lower eukaryotes) (8 reactions)
- arachidonate biosynthesis V (8-detaturase, mammals) (6 reactions)
- calendate biosynthesis (2 reactions)
- crepenynate biosynthesis (4 reactions)
- dicranin biosynthesis (8 reactions)
- dimorphecolate biosynthesis (6 reactions)
- docosahexaenoate biosynthesis I (lower eukaryotes) (8 reactions)
- docosahexaenoate biosynthesis II (bacteria) (1 reactions)
- docosahexaenoate biosynthesis III (6-desaturase, mammals) (14 reactions)
- docosahexaenoate biosynthesis IV (4-desaturase, mammals) (6 reactions)
- icosapentaenoate biosynthesis I (lower eukaryotes) (10 reactions)
- icosapentaenoate biosynthesis II (6-desaturase, mammals) (7 reactions)
- icosapentaenoate biosynthesis III (8-desaturase, mammals) (10 reactions)
- icosapentaenoate biosynthesis IV (bacteria) (1 reactions)
- icosapentaenoate biosynthesis V (8-desaturase, lower eukaryotes) (11 reactions)
- icosapentaenoate biosynthesis VI (fungi) (2 reactions)
- juniperonate biosynthesis (9 reactions)
- linoleate biosynthesis III (cyanobacteria) (1 reactions)
- oleate biosynthesis III (cyanobacteria) (3 reactions)
- pinolenate and coniferonate biosynthesis (2 reactions)
- punicate biosynthesis (2 reactions)
- sciadonate biosynthesis (6 reactions)
- stearidonate biosynthesis (cyanobacteria) (1 reactions)
- superpathway of stearidonate biosynthesis (cyanobacteria) (6 reactions)